Pathway: peptidoglycan biosynthesis
Organism: Shewanella violacea (strain JCM 10179 / CIP 106290 / LMG 19151 / DSS12)

Class: Cell wall biogenesis

Member: Phospho-N-acetylmuramoyl-pentapeptide-transferase, gene mraY (SVI_4036), UniProt Q9F1N3, EC 2.7.8.13
  UDP-N-acetyl-alpha-D-muramoyl-L-alanyl-gamma-D-glutamyl-meso-2,6-diaminopimeloyl-D-alanyl-D-alanine + di-trans,octa-cis-undecaprenyl phosphate = di-trans,octa-cis-undecaprenyl diphospho-N-acetyl-alpha-D-muramoyl-L-alanyl-D-glutamyl-meso-2,6-diaminopimeloyl-D-alanyl-D-alanine + UMP [RHEA:28386]
  Cofactors: Mg(2+)
  Location: Cell inner membrane; Multi-pass membrane protein
  Evidence for the pathway: by sequence model
Member: UDP-N-acetylmuramate--L-alanine ligase, gene murC (SVI_4032), UniProt Q9F1M9, EC 6.3.2.8
  UDP-N-acetyl-alpha-D-muramate + L-alanine + ATP = UDP-N-acetyl-alpha-D-muramoyl-L-alanine + ADP + phosphate + H(+) [RHEA:23372]
  Location: Cytoplasm
  Evidence for the pathway: by sequence model
Member: UDP-N-acetylmuramoylalanine--D-glutamate ligase, gene murD (SVI_4035), UniProt Q9F1N2, EC 6.3.2.9
  UDP-N-acetyl-alpha-D-muramoyl-L-alanine + D-glutamate + ATP = UDP-N-acetyl-alpha-D-muramoyl-L-alanyl-D-glutamate + ADP + phosphate + H(+) [RHEA:16429]
  Location: Cytoplasm
  Evidence for the pathway: by sequence model
Member: UDP-N-acetylglucosamine--N-acetylmuramyl-(pentapeptide) pyrophosphoryl-undecaprenol N-acetylglucosamine transferase, gene murG (SVI_4033), UniProt Q9F1N0, EC 2.4.1.227
  di-trans,octa-cis-undecaprenyl diphospho-N-acetyl-alpha-D-muramoyl-L-alanyl-D-glutamyl-meso-2,6-diaminopimeloyl-D-alanyl-D-alanine + UDP-N-acetyl-alpha-D-glucosamine = di-trans,octa-cis-undecaprenyl diphospho-[N-acetyl-alpha-D-glucosaminyl-(1->4)]-N-acetyl-alpha-D-muramoyl-L-alanyl-D-glutamyl-meso-2,6-diaminopimeloyl-D-alanyl-D-alanine + UDP + H(+) [RHEA:31227]
  Location: Cell inner membrane; Peripheral membrane protein; Cytoplasmic side
  Function: Cell wall formation. Catalyzes the transfer of a GlcNAc subunit on undecaprenyl-pyrophosphoryl-MurNAc-pentapeptide (lipid intermediate I) to form undecaprenyl-pyrophosphoryl-MurNAc-(pentapeptide)GlcNAc (lipid intermediate II).
  Evidence for the pathway: by sequence model
